# Diethylpropion
KEGG compound C06954
Also called: Amfepramone

## Properties
Formula: C13H19NO
Exact mass: 205.1467
Mol weight: 205.2961

## Comment
Same as: D07444

## Cross-references
CAS: 90-84-6
PubChem: 9169
ChEBI: 4530
NIKKAJI: J4.327C
